Serine Proteinase Inhibitors
Mus musculus, Comparative Toxicogenomics Database, MeSH D015842

Serine Proteinase Inhibitors results in decreased activity of protein:
- Fap (PMID 26797127)
